Pathway figure: The pathway of protein glycation and AGE formation
Paper: Linking Glycation and Glycosylation With Inflammation and Mitochondrial Dysfunction in Parkinson’s Disease. Paula A. Q. Videira, et al. Front Neurosci. 2018;12:381. PMC5999786, F1
Possible Homo sapiens genes, matched automatically to the figure's text: NLRP4, GRIN2B, BPIFA4P, AGER, MOK

Caption: The pathway of protein glycation and AGE formation. Endogenous glycating agents include glucose, fructose, galactose, mannose, ribose, and reactive triose intermediates of energy metabolism, glyoxal and MGO. The formation of AGEs occurs spontaneously by non-enzymatic reactions in a process designated by Maillard reaction. The early stage of this reaction usually occurs rapidly (hours to days), while the advanced stage of AGE formation is thought to take weeks to months to occur.
